Reaction: (4Z)-5-Bromo-2-hydroxymuconate <-> (4Z)-5-Bromo-2-oxo-4-hexenedioate (SABIO-RK)

Leptothrix cholodnii: 2-hydroxymuconate tautomerase (EC 5.3.2.6), Lcho_3339 (B1Y2E4).
  (4Z)-5-Bromo-2-hydroxymuconate => (4Z)-5-Bromo-2-oxo-4-hexenedioate; recombinant; pH 7.3, 24 °C; concentration(unknown compound) 1.05e-08 M, Km((4Z)-5-Bromo-2-hydroxymuconate) 6e-05 ± 1e-05 M, kcat 420 ± 40 s^-1, concentration((4Z)-5-Bromo-2-hydroxymuconate) 1.6e-05 to 0.000125 M, kcat/Km((4Z)-5-Bromo-2-hydroxymuconate) 7e+06 ± 1e+06 M^-1 s^-1
Pseudomonas putida: 2-hydroxymuconate tautomerase (EC 5.3.2.6), xylH (Q01468).
  (4Z)-5-Bromo-2-hydroxymuconate => (4Z)-5-Bromo-2-oxo-4-hexenedioate; recombinant; pH 7.3, 24 °C; kcat/Km((4Z)-5-Bromo-2-hydroxymuconate) 6.6e+06 ± 7e+05 M^-1 s^-1, kcat 210 ± 10 s^-1, concentration(unknown compound) 1.2e-08 M, concentration((4Z)-5-Bromo-2-hydroxymuconate) 1.6e-05 to 0.000125 M, Km((4Z)-5-Bromo-2-hydroxymuconate) 3.2e-05 ± 3e-06 M